Relations of Homo sapiens CHST4 in Comparative Toxicogenomics Database, through Pathway Commons
Pathway Commons computed the links between genes from records about chemicals. Many just mean that two genes share a chemical or a treatment in the cited papers.

CHST4 has its expression controlled by NOG [PMID 27188386]; TGFB1 [PMID 30165855].
CHST4 is affected by 17beta-estradiol [PMID 30165855]; CGP 52608 [PMID 28238834]; N(alpha)-methyl-L-tryptophan [PMID 31054353]; Resveratrol [PMID 23557933]; aflatoxin B1 [PMID 27153756]; all-trans-retinoic acid [PMID 33167477]; benzo[a]pyrene [PMID 27901495, 32234424]; cadmium atom [PMID 35301059]; dorsomorphin [PMID 27188386]; entinostat [PMID 26272509, 27188386]; ethyl methanesulfonate [PMID 23649840]; formaldehyde [PMID 23649840]; methyl methanesulfonate [PMID 23649840]; panobinostat [PMID 26272509, 27188386]; paracetamol [PMID 29067470, 30723492, 33387578]; progesterone [PMID 21540246]; trichostatin A [PMID 24935251]; valproic acid [PMID 25979313]; zoledronic acid [PMID 24714768].
CHST4 is in a complex with RORA.